MNXR198530: L-isoleucine:NAD+ oxidoreductase(deaminating)

Reaction: NADH + (S)-3-methyl-2-oxopentanoate + H(+) + NH4(+) = L-isoleucine + NAD(+) + H2O
Mass and charge balanced.
Compounds:
- NADH (MNXM10; chebi:57945), C21H27N7O14P2, charge -2, SMILES NC(=O)C1=CN([C@@H]2O[C@H](COP(=O)([O-])OP(=O)([O-])OC[C@H]3O[C@@H](N4C=NC5=C4N=CN=C5N)[C@H](O)[C@@H]3O)[C@@H](O)[C@H]2O)C=CC1
- (S)-3-methyl-2-oxopentanoate (MNXM1363845; chebi:35146), C6H9O3, charge -1, SMILES CC[C@H](C)C(=O)C(=O)[O-]
- H(+) (MNXM1; mnx:PROTON), H, charge 1, SMILES [H+]
- NH4(+) (MNXM729302; chebi:28938), H4N, charge 1, SMILES [H][N+]([H])([H])[H]
- L-isoleucine (MNXM728337; chebi:58045), C6H13NO2, charge 0, SMILES CC[C@H](C)[C@H]([NH3+])C(=O)[O-]
- NAD(+) (MNXM8; chebi:57540), C21H26N7O14P2, charge -1, SMILES NC(=O)C1=CC=C[N+]([C@@H]2O[C@H](COP(=O)([O-])OP(=O)([O-])OC[C@H]3O[C@@H](N4C=NC5=C4N=CN=C5N)[C@H](O)[C@@H]3O)[C@@H](O)[C@H]2O)=C1
- H2O (WATER; mnx:WATER), H2O, charge 0, SMILES [H]O[H]
EC numbers: 1.4.1.9 (leucine dehydrogenase)

The same reaction in each source database:
- KEGG R02196 (L-isoleucine:NAD+ oxidoreductase(deaminating)): L-Isoleucine + NAD+ + H2O <=> (S)-3-Methyl-2-oxopentanoic acid + Ammonia + NADH + H+
- MetaCyc ILEDEAMINE-RXN (isoleucine dehydrogenase): L-isoleucine + H2O + NAD+ => ammonium + (3S)-3-methyl-2-oxopentanoate + NADH + H+
- Rhea 32959: L-isoleucine + NAD(+) + H2O = (S)-3-methyl-2-oxopentanoate + NH4(+) + NADH + H(+)
- ModelSEED rxn01573 (L-Isoleucine:NAD+ oxidoreductase(deaminating); R02196; isoleucine dehydrogenase): H2O + NAD + L-Isoleucine = NADH + NH3 + H+ + 3MOP
- ModelSEED rxn30549 (isoleucine dehydrogenase; ILEDH2; L-Isoleucine:NAD+ oxidoreductase(deaminating)): H2O + NAD + L-Isoleucine = NADH + NH3 + H+ + 3MOP
- VMH L_ILE3MR: Water + Nicotinamide adenine dinucleotide + L-isoleucine => h + Nicotinamide adenine dinucleotide - reduced + Ammonium + 3-methyl-2-oxopentanoate
- VMH L_ILE3MRi: Water + Nicotinamide adenine dinucleotide + L-isoleucine => h + Nicotinamide adenine dinucleotide - reduced + Ammonium + 3-methyl-2-oxopentanoate
